Olfr63 (MGI:MGI:1335096)
Organism: Mus musculus
Type: Gene Ontology causal activity model

Annotated activities:
- Or10h28 acts causally upstream of or within sensory perception of smell [sequence orthology: PMID 14611657]
- Or10h28 acts causally upstream of or within G protein-coupled receptor signaling pathway [sequence orthology: PMID 14611657]
- Or10h28 has olfactory receptor activity [sequence orthology: PMID 14611657]
Other statements:
- Or10h28 (located in membrane) [sequence orthology: PMID 14611657]